CDON
Organism: Homo sapiens
Protein name: Cell adhesion molecule-related/down-regulated by oncogenes

Ligands in cell-cell communication lists:
SHH (Sonic hedgehog protein): listed by Baccin 2019 (via LIANA), CellTalkDB, Cellinker (via LIANA), ConnectomeDB2025, EMBRACE (via LIANA), LIANA consensus, LRdb, NicheNet v1, NicheNet v2, OmniPath ligrecextra, Ramilowski 2015, Raredon 2019, connectomeDB2020, iTALK; secreted ligand; literature supported; stimulation; SHH; PMID 17086203, 16647304, 20519495
IHH (Indian hedgehog protein): listed by Baccin 2019 (via LIANA), CellTalkDB, Cellinker (via LIANA), ConnectomeDB2025, EMBRACE (via LIANA), LIANA consensus, LRdb, NicheNet v1, NicheNet v2, OmniPath ligrecextra, Ramilowski 2015, connectomeDB2020, iTALK; secreted ligand; literature supported; predicted; PMID 20519495
DHH (Desert hedgehog protein): listed by Baccin 2019 (via LIANA), CellTalkDB, Cellinker (via LIANA), ConnectomeDB2025, EMBRACE (via LIANA), LIANA consensus, LRdb, NicheNet v2, OmniPath ligrecextra, Ramilowski 2015, connectomeDB2020, iTALK; secreted ligand; literature supported; PMID 20519495, 18698484
NTN3 (Netrin-3): listed by CellTalkDB, Cellinker (via LIANA), HPMR (via LIANA), LIANA consensus, LRdb, NicheNet v1, NicheNet v2, OmniPath ligrecextra, Ramilowski 2015, connectomeDB2020, iTALK; secreted ligand; literature supported; stimulation; PMID 15520228
CDH15 (Cadherin-15): listed by NicheNet v1, NicheNet v2; predicted
CDH2 (Cadherin-2): listed by NicheNet v1, NicheNet v2; predicted
TBC1D24 (TBC1 domain family member 24): listed by EMBRACE (via LIANA), OmniPath ligrecextra
CDH1 (Cadherin-1): listed by NicheNet v1; predicted
CRIPTO (Protein Cripto): listed by ConnectomeDB2025; PMID 32876567